TNIP1 (Homo sapiens): relations recorded in PhosphoSitePlus

TNIP1 has its phosphorylation controlled by TBK1 [PMID 36574265].